Reaction: D-tagatofuranose 1,6-bisphosphate (MNXM1103932) = D-glyceraldehyde 3-phosphate (MNXM1372045) + dihydroxyacetone phosphate (MNXM77)
Mass and charge balanced.
Compounds:
- D-tagatofuranose 1,6-bisphosphate (MNXM1103932; chebi:58694), C6H10O12P2, charge -4, SMILES O=P([O-])([O-])OC[C@H]1OC(O)(COP(=O)([O-])[O-])[C@@H](O)[C@H]1O
- D-glyceraldehyde 3-phosphate (MNXM1372045; chebi:59776), C3H5O6P, charge -2, SMILES O=C[C@H](O)COP(=O)([O-])[O-]
- dihydroxyacetone phosphate (MNXM77; chebi:57642), C3H5O6P, charge -2, SMILES O=C(CO)COP(=O)([O-])[O-]

The same reaction in each source database:
- KEGG: D-Tagatose 1,6-bisphosphate <=> Glycerone phosphate + D-Glyceraldehyde 3-phosphate
- MetaCyc: D-tagatofuranose 1,6-bisphosphate => glycerone phosphate + D-glyceraldehyde 3-phosphate
- Rhea: D-tagatofuranose 1,6-bisphosphate = D-glyceraldehyde 3-phosphate + dihydroxyacetone phosphate
- SABIO-RK: D-Tagatose 1,6-bisphosphate = D-Glyceraldehyde 3-phosphate + Glycerone phosphate
- ModelSEED: D-Tagatose 1,6-biphosphate = Glycerone-phosphate + Glyceraldehyde3-phosphate
- ModelSEED: D-Tagatose 1,6-biphosphate = 2 H+ + Glycerone-phosphate + Glyceraldehyde3-phosphate

Names: D-tagatose 1,6-bisphosphate D-glyceraldehyde-3-phosphate-lyase (glycerone-phosphate-forming); D-Tagatose 1,6-bisphosphate triosephosphate lyase; D-tagatose-1,6-bisphosphate triosephosphate lyase; R01069; tagatose-bisphosphate aldolase; Tagatose-bisphosphate aldolase; TGBPA; fructose-bisphosphate aldolase
EC numbers: 4.1.2.13 (fructose-bisphosphate aldolase); 4.1.2.40 (tagatose-bisphosphate aldolase)
Source identifiers: KEGG R01069, MetaCyc TAGAALDOL-RXN, Rhea 22948, SABIO-RK 1339, ModelSEED rxn00787, ModelSEED rxn30063
MetaNetX MNXR146532
